A KEGG reference pathway (all organisms)

Orthologs on the map
  exodeoxyribonuclease I (sbcB, exoI, K01141) [EC 3.1.11.1]: E. coli sbcB
  DNA ligase (NAD+) (ligA, ligB, K01972) [EC 6.5.1.2]: E. coli ligA, ligB
  DNA polymerase delta subunit 1 (POLD1, K02327) [EC 2.7.7.7]: human POLD1; budding yeast POL3
  DNA polymerase delta subunit 2 (POLD2, K02328): human POLD2; budding yeast POL31
  DNA polymerase III subunit alpha (dnaE, K02337) [EC 2.7.7.7]: E. coli dnaE
  DNA polymerase III subunit beta (dnaN, K02338) [EC 2.7.7.7]: E. coli dnaN
  DNA polymerase III subunit chi (holC, K02339) [EC 2.7.7.7]: E. coli holC
  DNA polymerase III subunit delta (holA, K02340) [EC 2.7.7.7]: E. coli holA
  DNA polymerase III subunit delta' (holB, K02341) [EC 2.7.7.7]: E. coli holB
  DNA polymerase III subunit epsilon (dnaQ, K02342) [EC 2.7.7.7]: E. coli dnaQ
  DNA polymerase III subunit gamma/tau (dnaX, K02343) [EC 2.7.7.7]: E. coli dnaX
  DNA polymerase III subunit psi (holD, K02344) [EC 2.7.7.7]: E. coli holD
  DNA polymerase III subunit theta (holE, K02345) [EC 2.7.7.7]: E. coli holE
  single-strand DNA-binding protein (ssb, K03111): human SSBP1; E. coli ssb
  DNA polymerase delta subunit 3 (POLD3, K03504): human POLD3; budding yeast POL32
  DNA polymerase delta subunit 4 (POLD4, K03505): human POLD4
  DNA mismatch repair protein MutS (mutS, K03555): E. coli mutS
  DNA mismatch repair protein MutL (mutL, K03572): E. coli mutL
  DNA mismatch repair protein MutH (mutH, K03573): E. coli mutH
  exodeoxyribonuclease VII large subunit (xseA, K03601) [EC 3.1.11.6]: E. coli xseA
  exodeoxyribonuclease VII small subunit (xseB, K03602) [EC 3.1.11.6]: E. coli xseB
  ATP-dependent DNA helicase UvrD/PcrA/SRS2 (uvrD, pcrA, K03657) [EC 5.6.2.4]: budding yeast SRS2; E. coli uvrD
  DNA polymerase III subunit alpha, Gram-positive type (polC, K03763) [EC 2.7.7.7]
  proliferating cell nuclear antigen (PCNA, K04802): human PCNA; budding yeast POL30
  DNA adenine methylase (dam, K06223) [EC 2.1.1.72]: E. coli dam
  DNA mismatch repair protein MutS2 (mutS2, K07456)
  single-stranded-DNA-specific exonuclease (recJ, K07462) [EC 3.1.-.-]: E. coli recJ
  replication factor A1 (RFA1, RPA1, K07466): human RPA1; budding yeast RFA1
  DNA mismatch repair protein MLH1 (MLH1, K08734): human MLH1; budding yeast MLH1
  DNA mismatch repair protein MSH2 (MSH2, K08735): human MSH2; budding yeast MSH2
  DNA mismatch repair protein MSH3 (MSH3, K08736): human MSH3; budding yeast MSH3
  DNA mismatch repair protein MSH6 (MSH6, K08737): human MSH6; budding yeast MSH6
  DNA mismatch repair protein MLH3 (MLH3, K08739): human MLH3; budding yeast MLH3
  replication factor A2 (RFA2, RPA2, K10739): human RPA2; budding yeast RFA2
  replication factor A3 (RPA3, K10740): human RPA3
  replication factor A4 (RPA4, K10741): human RPA4
  exonuclease 1 (EXO1, K10746) [EC 3.1.-.-]: human EXO1; budding yeast EXO1
  DNA ligase 1 (LIG1, K10747) [EC 6.5.1.1, 6.5.1.6, 6.5.1.7]: human LIG1; budding yeast CDC9
  replication factor C subunit 1 (RFC1, K10754): human RFC1; budding yeast RFC1
  replication factor C subunit 2/4 (RFC2_4, K10755): human RFC2, RFC4; budding yeast RFC2, RFC4
  replication factor C subunit 3/5 (RFC3_5, K10756): human RFC3, RFC5; budding yeast RFC5, RFC3
  exodeoxyribonuclease X (exoX, K10857) [EC 3.1.11.-]: E. coli exoX
  DNA mismatch repair protein PMS2 (PMS2, K10858): human PMS2; budding yeast PMS1
  ribonuclease HI / DNA polymerase III subunit epsilon (rnhA-dnaQ, K14159) [EC 3.1.26.4, 2.7.7.7]

Name of this pathway: Mismatch repair
KEGG reference pathway map03430
Class: Genetic Information Processing > Replication and repair

DNA mismatch repair (MMR) is a highly conserved biological pathway that plays a key role in maintaining genomic stability. MMR corrects DNA mismatches generated during DNA replication, thereby preventing mutations from becoming permanent in dividing cells. MMR also suppresses homologous recombination and was recently shown to play a role in DNA damage signaling. Defects in MMR are associated with genome-wide instability, predisposition to certain types of cancer including HNPCC, resistance to certain chemotherapeutic agents, and abnormalities in meiosis and sterility in mammalian systems. The Escherichia coli MMR pathway has been extensively studied and is well characterized. In E. coli, the mismatch-activated MutS-MutL-ATP complex licenses MutH to incise the nearest unmethylated GATC sequence. UvrD and an exonuclease generate a gap. This gap is filled by pol III and DNA ligase. The GATC sites are then methylated by Dam. Several human MMR proteins have been identified based on their homology to E. coli MMR proteins. These include human homologs of MutS and MutL. Although E. coli MutS and MutL proteins are homodimers, human MutS and MutL homologs are heterodimers. The role of hemimethylated dGATC sites as a signal for strand discrimination is not conserved from E. coli to human. Human MMR is presumed to be nick-directed in vivo, and is thought to discriminate daughter and template strands using a strand-specific nick.

Related pathways
  Colorectal cancer (map05210)

Cross-references
  GO: 0006298

References
  Jiricny J. The multifaceted mismatch-repair system. Nat Rev Mol Cell Biol 7:335-46 (2006) doi:10.1038/nrm1907
  Li GM. Mechanisms and functions of DNA mismatch repair. Cell Res 18:85-98 (2008) doi:10.1038/cr.2007.115
  Marti TM et al. DNA mismatch repair and mutation avoidance pathways. J Cell Physiol 191:28-41 (2002) doi:10.1002/jcp.10077
  Ikejima M and Shimada T. [Molecular mechanism of mismatch repair] Tanpakushitsu Kakusan Koso 46:1124-9 (2001)
  PubMed ids linked to this entry: 11436301, 11920679, 16612326, 18157157
